Pathway figure: Rubicon-mediated autophagy suppression and follicular growth impairment in aged mouse ovary
Paper: Interplay of Oxidative Stress, Autophagy, and Rubicon in Ovarian Follicle Dynamics: Orchestrating Ovarian Aging. Kiyotaka Yamada, et al. Antioxidants (Basel). 2025 Aug;14(8). PMC12383119, F3
Possible Homo sapiens genes, matched automatically to the figure's text: BECN1, SIRT1, ACLY

Caption: Proposed mechanism of Rubicon-mediated autophagy suppression and follicular growth impairment in aged mouse ovary. Environmental stressors, such as hypoxia, chronic inflammation, iron deposition, and endocrine-disrupting chemicals (EDCs), increase reactive oxygen species (ROS) in granulosa cells (GCs). In aged ovaries, the autophagy inhibitor, Rubicon, is upregulated; independently of the autophagy pathway, Rubicon binds the NADPH oxidase subunit p22phox in macrophages to further elevate ROS. Elevated ROS downregulates Sirtuin 1 (SIRT1) expression, thereby promoting Rubicon association with the class III PI3K complex (BECN1–hVps34–p150) and suppressing autophagy. Trehalose has been shown to decrease Rubicon expression and may therefore attenuate Rubicon-mediated autophagy inhibition. Concurrently, autophagy inhibition stabilizes ATP citrate lyase (ACLY), which is normally degraded by autophagy, leading to its pathological accumulation; ACLY buildup in GCs depletes follicular citrate, resulting in the impairment of oocyte maturation
